# OPC6-CoA + Acetyl-CoA <=> CoA + 3-Oxo-OPC8-CoA
KEGG reaction R07891

## Equation
OPC6-CoA + Acetyl-CoA <=> CoA + 3-Oxo-OPC8-CoA

## Compounds
* CoA (C00010, C21H36N7O16P3S)
* Acetyl-CoA (C00024, C23H38N7O17P3S)
* 3-Oxo-OPC8-CoA (C16330, C39H62N7O19P3S)
* OPC6-CoA (C16331, C37H60N7O18P3S)

## Substrate-product pairs
* CoA / OPC6-CoA (RC00004)
* Acetyl-CoA / 3-Oxo-OPC8-CoA (RC00326)
* 3-Oxo-OPC8-CoA / OPC6-CoA (RC02728)

## Pathways
* alpha-Linolenic acid metabolism (map00592)
* Metabolic pathways (map01100)
* Biosynthesis of secondary metabolites (map01110)

## Modules
* Jasmonic acid biosynthesis (M00113)

## Enzymes
* acetyl-CoA C-acyltransferase (EC 2.3.1.16)

## Orthologs
* acetyl-CoA acyltransferase (fadA, fadI, K00632): E. coli fadI, fadA
* acetyl-CoA acyltransferase 1 (ACAA1, POT1, K07513): human ACAA1; budding yeast POT1; Arabidopsis PKT4, PKT3, KAT5
